Organism: Homo sapiens

Complexes listed under this subunit:
1. [this subunit] x8, SMU1 x8 [PDB, hu.MAP2, hu.MAP3; PDB:6q8i]

Subunit: IK